Reaction: UDP + UTP <-> UTP + UDP (SABIO-RK)

Saccharomyces cerevisiae: nucleoside-diphosphate kinase (EC 2.7.4.6).
  - UDP + UTP => UTP + UDP; rate law Competitive substrate inhibition; pH 8, 30 °C; Km(UTP) 0.00025 ± 1e-05 M, Ki(UDP) 4.5e-05 ± 2e-06 M, Km(UDP) 4.3e-05 ± 1e-06 M, concentration(unknown compound) 3.2e-06 mg/ml
  - UDP + UTP => UDP + UTP; rate law Competitive substrate inhibition; pH 8, 30 °C; concentration(UDP) 5e-05 to 0.0002 M, Km(UDP) 4.3e-05 ± 1e-06 M, Km(UTP) 0.00025 ± 1e-05 M, concentration(UTP) 0.00025 to 0.001 M, Ki(UTP) 3e-05 ± 2e-05 M, concentration(unknown compound) 3.2e-06 mg/ml